Possible Homo sapiens genes, matched automatically to the figure's text: WARS1, CXCL2, MYD88, SYK, TLR4, TLR2

Caption: Summary of WARS1 signaling pathway in macrophages. WARS1 binding to TLR4 or TLR2 causes an activation of MyD88 and TRIF. MyD88 and TRIF increase TREM-1 expression and activate pro-inflammatory mediators that cause the release of cytokines and chemokines. TREM-1 receptor engages intracellular signaling molecules DAP12 and Syk, leading to a positive feedback on MyD88 and TRIF signaling.
Paper: Tryptophanyl-tRNA Synthetase 1 Signals Activate TREM-1 via TLR2 and TLR4. Tram T. T. Nguyen, et al. Biomolecules. 2020 Sep;10(9):1283. PMC7565148, F7
Pathway figure: Summary of WARS1 signaling pathway in macrophages
